Arginine and methionine metabolism in different strains of L
Genomic and Metabolomic Polymorphism among Experimentally Selected Paromomycin-Resistant Leishmania donovani Strains. C. D. Shaw, et al. Antimicrob Agents Chemother. 2020 Jan;64(1):e00904-19. PMC7187574, F4

Arginine and methionine metabolism in different strains of L. donovani. A pathway map for arginine, proline, methionine, and cysteine metabolism is shown. The map also includes glutathione and trypanothione biosynthesis. Boxed metabolites were detected in the metabolic profile of the L. donovani strains by LC-MS. Yellow shading indicates that metabolite identities were confirmed by retention times matching those obtained with authentic standards; unshaded metabolites were putatively identified by accurate mass only. Unboxed metabolites were not detected by LC-MS but are presumed to be present. Abbreviations: SAM, S-adenosylmethionine; SAH, S-adenosylhomocysteine; MTA, 5-methylthioadenosine; OAS, O-acetylserine; GSH, glutathione; GSSG, oxidized glutathione; T(SH)2, reduced trypanothione; T(S)2, oxidized trypanothione; P5C, pyrroline-5-carboxylate. Filled arrows represent enzyme reactions known to occur in Leishmania spp. Dotted arrows show reactions that have not been confirmed. a, the urea cycle is not thought to be complete in Leishmania; b, nitric oxide synthase activity was detected in L. amazonensis, but the gene has not been identified in any Leishmania species; c, the oxidation of thiols may occur in situ during cell extract formation and LC-MS.
